Terpenoid biosynthesis in Penicillium chrysogenum (Penicillium notatum)

Class: Secondary metabolite biosynthesis

Member: Cyclopiane-type diterpene synthase, gene PcCS, UniProt A0A348DU52, EC 4.2.3.-, 2.5.1.29
  isopentenyl diphosphate + (2E,6E)-farnesyl diphosphate => (2E,6E,10E)-geranylgeranyl diphosphate + diphosphate [RHEA:17653] PMID:30179018
  (2E,6E,10E)-geranylgeranyl diphosphate + H2O => (+)-penichrysol + diphosphate [RHEA:78403] PMID:30179018
  Cofactors: Mg(2+)
  Function: Bifunctional terpene synthase converts dimethylallyl diphosphate (DMAPP) and isopentenyl diphosphate (IPP) into a cyclopiane-type diterpene (PubMed:30179018). The C-terminal prenyltransferase (PT) domain of PcCS catalyzes formation of geranylgeranyl pyrophosphate (GGPP), whereas the N-terminal terpene cyclase (TC) domain catalyzes the cyclization of GGPP to the cyclopiane-type diterpene penichrysol (PubMed:30179018).
  Evidence for the pathway: experimental (PMID:30179018)
